A drug

Properties:
* Formula: C809H1301N229O240S5
* Exact mass: 18224.5242
* Mol weight: 18235.71
* Type: Peptide
* Sequence: APPRLICDSR VLERYLLEAK EAENITTGCA EHCSLNENIT VPDTKVNFYA WKRMEVGQQA VEVWQGLALL SEAVLRGQAL LVNSSQPWEP LQLHVDKAVS GLRSLTTLLR ALGAQKEAIS PPDAASAAPL RTITADTFRK LFRVYSNFLR GKLKLYTGEA CRTGD (Disulfide bridge: 7-161, 29-33)

Efficacy:
* Anti-anemic, Hematinic, Erythropoietin receptor agonist

Diseases:
* Anemia due to chronic kidney disease

Targets:
* EPOR

Pathways of the targets:
* Cytokine-cytokine receptor interaction (hsa04060)
* JAK-STAT signaling pathway (hsa04630)
* Hematopoietic cell lineage (hsa04640)

This drug is Epoetin alfa (USAN/INN).
KEGG drug D03231
Also called: Epoetin kappa (INN); Epoetin alfa (genetical recombination) (JP18); Epoetin kappa (genetical recombination) [Epoetin alfa biosimilar 1] (JAN); Epoetin alfa-epbx; Epogen (TN); Epoetin alfa BS (TN)

Classification:
* Anatomical Therapeutic Chemical (ATC) classification > B BLOOD AND BLOOD FORMING ORGANS > B03 ANTIANEMIC PREPARATIONS > B03X OTHER ANTIANEMIC PREPARATIONS > B03XA Other antianemic preparations > B03XA01 Erythropoietin
* USP drug classification > Blood Products and Modifiers > Erythropoiesis Promoters > Erythropoiesis-Stimulating Agents > Epoetin Alfa
* Therapeutic category of drugs in Japan > 3  Agents affecting metabolism > 39  Other agents affecting metabolism > 399  Miscellaneous > 3999  Others
* Target-based classification of drugs > Signaling molecules and receptors > Cytokine receptors > CSF and other factor receptors > EPOR
* Drugs listed in the Japanese Pharmacopoeia > Chemicals
* New drug approvals in Europe [br08329.html] > European public assessment reports (EPAR) authorised medicine

Comment:
* Therapeutic category: 3999
* ATC code: B03XA01
* Chemical structure group: DG00177
* Product (DG00177): D03231<JP/US> D03232<JP>

Cross-references:
* CAS: 113427-24-0
* PubChem: 17397384
